adenosine deoxyribonucleotides de novo biosynthesis I (MetaCyc pathway; reactions matched in BKMS-react)

- ribonucleoside-diphosphate reductase (EC 1.17.4.1) [Homo sapiens RRM1, RRM2B, RRM2; Mus musculus Rrm1, Rrm2b, Rrm2; Saccharomyces cerevisiae S288C RNR1, RNR2, RNR3, RNR4; Escherichia coli K-12 nrdA, nrdB, nrdE, nrdF; Arabidopsis thaliana RNR2B, RNR1, RNR2A, TSO2; Bacillus subtilis subsp. subtilis str. 168 nrdEB, nrdE, nrdF, yosP]; ribonucleoside-triphosphate reductase (thioredoxin) (EC 1.17.4.2): ADP + reduced thioredoxin = dADP + oxidized thioredoxin + H2O
   note: natural substrates, generic
   ids: KEGG R02017; MetaCyc ADPREDUCT-RXN; BRENDA BS287791
- nucleoside-diphosphate kinase (EC 2.7.4.6) [Homo sapiens CMPK2, AK1, AK4, AK5, AK7, AK8, AK9, CMPK1, NME6, NME1, NME2, NME3; Mus musculus Cmpk2, Ak1, Ak4, Ak5, Ak7, Ak8, Ak9, Cmpk1, Nme6, Nme1, Nme2, Nme3; Saccharomyces cerevisiae S288C YNK1; Escherichia coli K-12 ndk; Arabidopsis thaliana NDK1, NDPK2, NDPK3, NDK4, At1g17410; Bacillus subtilis subsp. subtilis str. 168 ndk]: ATP + dADP = ADP + dATP
   note: natural substrates
   ids: KEGG R01137; MetaCyc DADPKIN-RXN; BRENDA BS358239
Gene names in square brackets are Swiss-Prot proteins with that EC number.